Organism: Homo sapiens

Receptors in cell-cell communication lists:
1. [this ligand] (Protocadherin beta-12): listed by CellChatDB v2, ConnectomeDB2025; PCDH signalling; cell-cell contact; inferred from the human pair; PMID 35253643, 32694982, 25171406

Ligand: PCDHB12
Protein name: Protocadherin beta-12